Drug: Dasatinib (JAN/INN)
KEGG drug D03658

## Properties
- Formula: C22H26ClN7O2S
- Exact mass: 487.1557
- Mol weight: 488.01

## Efficacy
- Antineoplastic, Tyrosine kinase inhibitor

## Targets
- BCR-ABL [HSA_VAR:25v1]
- KIT (CD117)
- SRC
- LCK
- YES1
- FYN
- EPHA2
- PDGFRB

## Pathways of the targets
- MAPK signaling pathway (hsa04010)
- ErbB signaling pathway (hsa04012)
- VEGF signaling pathway (hsa04370)
- Pathways in cancer (hsa05200)
- Chronic myeloid leukemia (hsa05220)

## Metabolism
- Enzyme: CYP3A4, FMO3, UGT

## Class
- Antineoplastic
- DG01918  Tyrosine kinase inhibitor
- DG03161  BCR-ABL inhibitor
- Metabolizing enzyme substrate
- DG01633  CYP3A/CYP3A4 substrate
- DG02913  CYP3A4 substrate
- DG03306  FMO substrate
- DG02950  FMO3 substrate
- DG02924  UGT substrate

## Classification
- Anatomical Therapeutic Chemical (ATC) classification > L ANTINEOPLASTIC AND IMMUNOMODULATING AGENTS > L01 ANTINEOPLASTIC AGENTS > L01E PROTEIN KINASE INHIBITORS > L01EA BCR-ABL tyrosine kinase inhibitors > L01EA02 Dasatinib
- Therapeutic category of drugs in Japan > 4  Agents affecting cellular function > 42  Antineoplastics > 429  Miscellaneous > 4291  Other Antitumors
- Drug groups > Antineoplastic > DG01918  Tyrosine kinase inhibitor > DG03161  BCR-ABL inhibitor > DG00714  Dasatinib
- Drug groups > Metabolizing enzyme substrate > DG01633  CYP3A/CYP3A4 substrate > DG02913  CYP3A4 substrate > DG00714  Dasatinib
- Drug groups > Metabolizing enzyme substrate > DG03306  FMO substrate > DG02950  FMO3 substrate > DG00714  Dasatinib
- Drug groups > Metabolizing enzyme substrate > DG02924  UGT substrate > DG00714  Dasatinib
- Drug classes > Antineoplastic > DG03161  BCR-ABL inhibitor
- Target-based classification of drugs > Protein kinases > Receptor tyrosine kinases (RTK) > PDGFR family > PDGFRB
- Target-based classification of drugs > Protein kinases > Receptor tyrosine kinases (RTK) > PDGFR family > KIT (CD117)
- Target-based classification of drugs > Protein kinases > Receptor tyrosine kinases (RTK) > EPH family > EPHA2
- Target-based classification of drugs > Protein kinases > Non-receptor tyrosine kinases > SRC family > SRC
- Target-based classification of drugs > Protein kinases > Non-receptor tyrosine kinases > SRC family > FYN
- Target-based classification of drugs > Protein kinases > Non-receptor tyrosine kinases > SRC family > LCK
- Target-based classification of drugs > Protein kinases > Non-receptor tyrosine kinases > SRC family > YES1
- Target-based classification of drugs > Protein kinases > Non-receptor tyrosine kinases > ABL family > BCR-ABL [HSA_VAR:25v1]
- Drug metabolizing enzymes and transporters [br08309.html] > Drug metabolizing enzymes

## Comment
- Therapeutic category: 4291
- ATC code: L01EA02
- Chemical structure group: DG00714
- Product (DG00714): D03658<JP> D06414<JP/US>

## Cross-references
- CAS: 302962-49-8
- PubChem: 17397755
- PDB-CCD: 1N1[PDBj]
- LigandBox: D03658
- NIKKAJI: J2.086.852J
